Reaction: S-adenosyl-L-homocysteine + H(+) + Diphthine = S-adenosyl-L-methionine + Peptide 2-[3-carboxy-3-(dimethylammonio)propyl]-L-histidine
Mass and charge balanced.

The same reaction in each source database:
- ModelSEED: S-Adenosyl-L-methionine + 2-[3-Carboxy-3-(dimethylammonio)propyl]-L-histidine = S-Adenosyl-homocysteine + H+ + Diphthine

Names: S-Adenosyl-L-methionine:2-(3-carboxy-3-aminopropyl)-L-histidine methyltransferase; R08469; S-Adenosyl-L-methionine:2-(3-carboxy-3-aminopropyl)-L-histidine; methyltransferase; diphthine synthase
EC numbers: 2.1.1.98 (diphthine synthase)
Source identifiers: ModelSEED rxn12114
MetaNetX MNXR150285
